Reaction: Periplasmic lipopolysaccharide group O:39 with a long O antigen polysaccharide (MNXM1092120) [side 1] = Periplasmic lipopolysaccharide group O:39 with a long O antigen polysaccharide (MNXM1092120) [side 2]
Mass and charge balanced. Transport between compartments.

The same reaction in each source database:
- BiGG: Periplasmic lipopolysaccharide group O:39 with a long O antigen polysaccharide [model boundary] = Periplasmic lipopolysaccharide group O:39 with a long O antigen polysaccharide [extracellular]
- BiGG: Periplasmic lipopolysaccharide group O:39 with a long O antigen polysaccharide [extracellular] = Periplasmic lipopolysaccharide group O:39 with a long O antigen polysaccharide [periplasm]

Names: Lipopolysaccharide with a long O-antigenconsisting of 15 repeat unitsgroup O:39 export; Lipopolysaccharide with long O-antigen consisting of 25 repeat units group O:39 lpt translocase via ATP binding cassette

Source identifiers: BiGG EX_LPS39__L_e, BiGG LPS39TL
MetaNetX MNXR156506
